Alteration, Food-web structures
Key event 1210, AOP-Wiki

Level of organisation: Population
Component: object Food Chain (D020387), action abnormal
Upstream events: Decline, Population

Part of:
- Juvenile hormone receptor agonism leading to male offspring induction associated population decline (AOP 201, as adverse outcome)